Curcumin in the treatment of Parkinson’s disease (PD)
Advances of curcumin in nervous system diseases: the effect of regulating oxidative stress and clinical studies. Yuxun Wei, et al. Front Pharmacol. 2024;15(NA). PMC11563972, F3

Mechanisms of curcumin in the treatment of Parkinson’s disease (PD). Curcumin (CU) could inhibit mitochondrial damage by oxidative stress in neuronal cells, and promote degradation of α-syn by autophagy through agonism of the Nrf2 transcription factor. Meanwhile, CU could inhibit inflammatory responses and intracellular antioxidant levels by affecting TLP4/NF-κB and Wnt/β-catenin pathways

Text mining of the figure suggests these Homo sapiens genes: KEAP1, TLR4, CTNNB1
